# Monopotassium glycyrrhizin
KEGG compound C22098
Also called: Monopotassium glycyrrhizinate

[Properties]
* Formula: C42H61O16. K
* Exact mass: 860.3597
* Mol weight: 861.02

[Cross-references]
* CAS: 42294-03-1
* PubChem: 384585156
